# hsa-miR-1227-3p

Organism: Homo sapiens
Source: DIANA-TarBase

Experimentally supported targets (18):
TANK, HIVEP2, SERINC1, WDR26, LSS, LDLR, NHLRC2, TOB1, ZNFX1, AHNAK, PRKDC, CKAP5, NEDD4L, XPO6, NUP188, NUP62, FAM168A, PGD
